Disease: T cell lymphoma
Species: Homo sapiens
Database: PhosphoSitePlus disease-associated sites

Proteins with increased modification (1):
- MAP3K7 (mitogen-activated protein kinase kinase kinase 7): T444-p increased; T344-p increased; PMID 29511289

Proteins with other changes (1):
- CARD11 (caspase recruitment domain family member 11): S615-p mutation of site (Sezary syndrome, cutaneous T cell lymphoma (CTCL)); PMID 26551667
